Kinetic measurements of one enzymatic reaction
Bacillus circulans: cyclomaltodextrin glucanotransferase (EC 2.4.1.19), cgt (P43379). Source: Hydrophobic Amino Acid Residues in the Acceptor Binding Site Are Main Determinants for Reaction Mechanism and Specificity of Cyclodextrin-glycosyltransferase (PMID 11555657).
  forward direction; rate law Ping Pong; recombinant; pH 6, 50 °C; Vmax 0.01617 ± 0.0002933 katal g^-1, concentration(Maltose) 0 to 0.01 M, Km(Maltose) 0.00083 ± 5e-05 M, Km(4-Nitrophenyl-alpha-D-maltoheptaoside-4,6-O-ethylidene) 0.00022 ± 2e-05 M, concentration(4-Nitrophenyl-alpha-D-maltoheptaoside-4,6-O-ethylidene) 0 to 0.01 M
  forward direction
Thermoanaerobacterium thermosulfurigenes: cyclomaltodextrin glucanotransferase (EC 2.4.1.19), amyA (P26827). Source: Thermoanaerobacterium thermosulfurigenes cyclodextrin glycosyltransferase (PMID 12492486).
  forward direction; rate law Substituted-enzyme mechanism; recombinant; pH 6, 60 °C; kcat 1200 ± 37 s^-1, kcat/Km(4-Nitrophenyl-alpha-D-maltoheptaoside-4,6-O-ethylidene) 5.714e+06 ± 5.72e+05 M^-1 s^-1, concentration(unknown compound) 5e-05 mg/ml, concentration(Maltose) 0.001 to 0.02 M, concentration(4-Nitrophenyl-alpha-D-maltoheptaoside-4,6-O-ethylidene) 7.5e-05 to 0.0015 M, Km(4-Nitrophenyl-alpha-D-maltoheptaoside-4,6-O-ethylidene) 0.00021 ± 2e-05 M, Km(Maltose) 0.0046 ± 0.0003 M
  forward direction; inhibited by Acarbose; rate law Mixed inhibition; recombinant; pH 6, 60 °C; concentration(Maltose) 0.025 M, concentration(Acarbose) 5e-08 to 4e-07 M, Km(Maltose) 0.0046 ± 0.0003 M, kcat 1200 ± 37 s^-1, Ki(Acarbose) 1e-07 ± 1e-08 M, Ki(Acarbose) 2.5e-07 ± 4e-08 M, concentration(unknown compound) 5e-05 mg/ml
  forward direction; inhibited by alpha-Cyclodextrin; rate law Competitive inhibition; recombinant; pH 6, 60 °C; concentration(alpha-Cyclodextrin) 0.005 to 0.02 M, Km(Maltose) 0.0046 ± 0.0003 M, concentration(Maltose) 0.025 M, kcat 1200 ± 37 s^-1, Ki(alpha-Cyclodextrin) 0.0034 ± 0.0006 M, concentration(unknown compound) 5e-05 mg/ml
  forward direction; inhibited by beta-Cyclodextrin; rate law Competitive inhibition; recombinant; pH 6, 60 °C; concentration(unknown compound) 5e-05 mg/ml, Km(Maltose) 0.0046 ± 0.0003 M, Ki(beta-Cyclodextrin) 0.0007 ± 0.0001 M, kcat 1200 ± 37 s^-1, concentration(Maltose) 0.025 M, concentration(beta-Cyclodextrin) 0.0025 to 0.012 M
  forward direction; inhibited by gamma-Cyclodextrin; rate law Competitive inhibition; recombinant; pH 6, 60 °C; concentration(gamma-Cyclodextrin) 0.0025 to 0.01 M, kcat 1200 ± 37 s^-1, Km(Maltose) 0.0046 ± 0.0003 M, Ki(gamma-Cyclodextrin) 0.001 ± 0.0001 M, concentration(Maltose) 0.025 M, concentration(unknown compound) 5e-05 mg/ml

Reaction: Maltose + 4-Nitrophenyl-alpha-D-maltoheptaoside-4,6-O-ethylidene <-> Ethanol + 4-Nitrophenyl-maltodextrin (SABIO-RK)
MetaNetX Reaction: MNXR129873